perillic acid
Homo sapiens, Comparative Toxicogenomics Database, MeSH C078706

Perillic acid results in increased expression of protein:
- RHOA, RHOB (PMID 12671036)

Interactions in context:
- Mevalonic Acid affects the reaction [perillic acid results in increased expression of RHOA protein] (PMID 12671036)
- Mevalonic Acid affects the reaction [perillic acid results in increased expression of RHOB protein] (PMID 12671036)
